prostaglandin-I synthase
EC 5.3.99.4
Class: Isomerases > Intramolecular oxidoreductases > Other intramolecular oxidoreductases
Systematic name: (5Z,13E,15S)-9alpha,11alpha-epidioxy-15-hydroxyprosta-5,13-dienoate 6-isomerase
Also called: prostacyclin synthase; prostacycline synthetase; prostagladin I2 synthetase; PGI2 synthase; PGI2 synthetase; (5Z,13E)-(15S)-9alpha,11alpha-epidioxy-15-hydroxyprosta-5,13-dienoate 6-isomerase

[Reaction]
* (5Z,13E,15S)-9alpha,11alpha-epidioxy-15-hydroxyprosta-5,13-dienoate = (5Z,13E,15S)-6,9alpha-epoxy-11alpha,15-dihydroxyprosta-5,13-dienoate

[Reactions in KEGG]
* Prostaglandin H2 <=> Prostaglandin I2 (R02267)

[Substrates]
* (5Z,13E,15S)-9alpha,11alpha-epidioxy-15-hydroxyprosta-5,13-dienoate

[Products]
* (5Z,13E,15S)-6,9alpha-epoxy-11alpha,15-dihydroxyprosta-5,13-dienoate

[Pathways]
* Arachidonic acid metabolism (map00590)
* Metabolic pathways (map01100)

[Comment]
* A cytochrome P-450 heme-thiolate enzyme. Converts prostaglandin H2 into prostaglandin I2 (prostacyclin).

[Orthologs]
* prostacyclin synthase (PTGIS, CYP8A, K01831): human PTGIS

[History]
* EC 5.3.99.4 created 1984, modified 1990

[References]
* DeWitt DL and Smith WL. Purification of prostacyclin synthase from bovine aorta by immunoaffinity  chromatography. Evidence that the enzyme is a hemoprotein. J Biol Chem 258:3285-93 (1983) PMID:6338016
* Ullrich V et al. Spectral evidence for the cytochrome P450 nature of prostacyclin synthetase. Biochem Pharmacol 30:2033-6 (1981) PMID:7023490
